Ago3 (MGI:MGI:2446634)
Organism: Mus musculus
Type: Gene Ontology causal activity model

Annotated activities:
- Ago3 has RNA binding [direct assay: PMID 19536157]
Other statements:
- Ago3 (located in condensed nuclear chromosome) [direct assay: PMID 22863743]
- Ago3 (part of RISC complex) [direct assay: PMID 19536157]